Mesothelin biology and the evolving landscape of targeted immunotherapy
Mesothelin biology and the evolving landscape of targeted immunotherapy. Remy Boisgard, et al. Mol Ther Oncol. 2026 Mar 19;34(1). PMC13080647, F3

Schematic representation of MSLN-related metabolic pathways in cancerRegarding apoptosis pathways, under PI3K activation, mesothelin induces AKT phosphorylation and regulates RARG and TNK2 (encoding RARγ and ACK1), known to phosphorylate and activate AKT, promoting cell survival and disease progression in pancreatic and hepatocellular carcinoma.78,79 AKT activation, through RARγ, ACK1, and PDK1, leads to the inhibition of the transcription factor Forkhead box O3a (FoxO3a) through mTOR.80 This inhibition is emphasized by MUC16-MSLN interaction leading to SGK3/FOXO3 pathway activation, as DDK1 is inhibited stopping SGK3 kinase inhibition, a FoxO3a inhibitor.81 Phosphorylated FoxO3a is translocated to the cytoplasm, ubiquitinated and degraded.82 Thus, two BH3-only sensitizers are inhibited: Bad, by AKT and mTOR, and Puma, no longer activated by FoxO3a.83 In healthy condition, Bad and Puma inhibit anti-apoptotic multidomain Bcl-2 proteins (e.g., Bcl-2, Bcl-xL, and Mcl-1). In MSLN-positive cancers, these proteins are no longer inhibited. Furthermore, anti-apoptotic Bcl-2 proteins are activated by NF-κB and Stat3 both overactivated in MSLN+ cancers. In normal condition, the BH3-only activator family, made up of Bim, Bid, and Puma, promote Bax/Bak heterodimerization, leading to death cell.83 In MSLN-positive cancers, Bim is partly activated by FoxO3a, which is inhibited by MSLN, and the BH3-only activator family is inhibited by the now activated anti-apoptotic Bcl-2 proteins.83 Thus, MSLN in cancer decreases apoptosis, thereby promoting cell survival. Furthermore, the expression level of MSLN has been demonstrated to be correlated with chemotherapy resistance.48,59,61,84 This phenomenon can be explained by the inhibition of the apoptosis pathway. Regarding cell proliferation pathways, AKT and mTOR activate NF-κB pathway, leading to the production of IL-6 known to activate AKT through PI3K, generating previously discussed events.85,86 In pancreatic cancers, mesothelin expression level correlates with IL-6 expression.87 NF-κB also generates a self-activation loop through TNF-α and promote anti-apoptotic Bcl-2 proteins.88 Despite TNF-α overexpression, a protein considered as inducing death cells, tumor cells might survive using various mechanisms and may acquire resistance.89 Autocrine IL-6 binds its receptor, inducing JAK phosphorylation, leading to Stat3 activation through homodimerization mediated by subunit phosphorylation.85,90 The IL-6/Stat3 pathway is renown in cancer for promoting cell survival, proliferation, and migration.91,92 Stat3 acts as a transcription factor for oncogenes like IL-6, anti-apoptotic Bcl-2 proteins, and cyclin E, which, through the cyclin E/CDK2 complex, induces cell proliferation.93 Under normal condition, cyclin E/CDK2 complex is closely regulated by p21 and p27, both activated by FoxO3a, inhibited in MSLN-positive cancers.94 Cell proliferation, cell migration, and cell invasion pathways appear closely related to MMP-7 and MMP-9.37,95 Mesothelin directly activates MAPK cascades and indirectly through IL-6 and TNF-α, leading to ERK, JNK, and p38 activation.88,96,97 These three proteins, along with Stat3, promote MMP-7, leading to cell migration and invasion.37,98 Additionally, cases of increased angiogenesis through MSLN have been reported, notably in PDAC.99 IL-6 seems to play a role in angiogenesis mediated by MSLN as a correlation between IL-6 and vascular endothelial growth factor (VEGF) expression in cancers is well established.100 While no study has clearly proven a pathway involving MSLN, IL-6, Stat3, HIF-1α, and VEGF, the Stat3, HIF-1α, and VEGF correlation is well established in many cancers, suggesting MSLN could regulate angiogenesis through this same pathway.101 Moreover, MMP-7 is also increasing angiogenesis, at least in part, by stimulating the proliferation of VEGF.98 Finally, MSLN has been demonstrated to induce EMT by activating EMT transcription factors.84,102 This mechanism is known in cancer to be activated through AKT, which inhibits GSK3β and activates NF-κB, and through ERK, JNK, and p38.103 ACK1, activated CDC42-associated kinase 1; Bad, Bcl-2-associated agonist of cell death; Bak, Bcl-2 antagonist/killer; Bax, Bcl-2-associated X-protein; Bcl-2, B cell lymphoma-2; Bcl-xL, B cell lymphoma-extra large; Bid, BH3-interacting domain death agonist; Bim, Bcl-2-interacting mediator of cell death; CDK2, cyclin-dependent kinase 2; DKK1, Dickkopf 1; EMT, epithelial-mesenchymal transition; ERK, extracellular-signal-regulated kinase; FoxO3a, Forkhead box class O 3a; GSK3β, glycogen synthase kinase-3 β; IL-6, interleukin 6; JAK, Janus kinase; JNK, c-Jun N-terminal kinase; MAPK, mitogen-activated protein kinase; Mcl-1, myeloid cell leukemia-1; MMP-7/9, matrix metalloproteinase-7/matrix metalloproteinase-9; mTOR, mammalian target of rapamycin; NF-kB, nuclear factor kappa-light-chain-enhancer of activated B cells; PDK1, phosphoinositide-dependent protein kinase-1; PI3K, phosphoinositide 3-kinase; PIP2, phosphatidylinositol 4,5-bisphosphate; PIP3, phosphatidylinositol-3,4,5-trisphosphate; PTEN, phosphatase and tensin homolog; Puma, p53 upregulated modulator of apoptosis; RARγ, retinoic acid receptor γ; SGK3, serum and glucocorticoid-inducible protein kinase 3; Stat3, signal transducer and activator of transcription 3; TNF-α, tumor necrosis factor alpha

Possible Homo sapiens genes, matched automatically to the figure's text: DKK1, PDK1, SGK3, MTOR, BAD, MSLN, PTEN, MUC16, BID, STAT3, BAX, CDK2
